ZNG1A (Homo sapiens): relations recorded in Comparative Toxicogenomics Database
Pathway Commons computed the links between genes from records about chemicals. Many just mean that two genes share a chemical or a treatment in the cited papers.

ZNG1A has its expression controlled by NOG [PMID 27188386].
ZNG1A is affected by CGP 52608 [PMID 28238834]; Resveratrol [PMID 23557933]; aflatoxin B1 [PMID 27153756]; aristolochic acid A [PMID 33212167]; cadmium dichloride [PMID 21457566]; caffeine [PMID 35688186]; dicrotophos [PMID 28302478]; dorsomorphin [PMID 27188386]; picoxystrobin [PMID 33512557]; tebufenpyrad [PMID 33512557]; trichostatin A [PMID 27188386]; valproic acid [PMID 27188386].
ZNG1A is in a complex with RORA.